Cdca7l (MGI:MGI:2384982)
GO-CAM causal activity model. Organism: Mus musculus.

Annotated activities:
- Cdca7l acts causally upstream of or within positive regulation of cell population proliferation [sequence orthology: PMID 15994933]
Other statements:
- Cdca7l (located in nucleus) [sequence orthology: PMID 15994933]